Proposed mechanistic pathways linking environmental exposures to plasma cell disorders
Environmental Exposures and Multiple Myeloma Risk: A Contemporary Review of Epidemiologic Associations and Mechanistic Plausibility. Maria Victoria del Rosal, et al. Blood Rev. 2026 Apr 18;NA(NA). PMC13220979, F3

This schematic summarizes four proposed cellular pathways through which environmental exposures may influence plasma cell disorders; the strength of evidence varies by exposure and pathway and includes epidemiologic associations and experimental model data. (Top left) Oxidative stress: agents such as ionizing radiation and pesticides increase reactive oxygen species (ROS) through mitochondrial, peroxisomal, and NADPH-oxidase activity, leading to oxidative DNA lesions and impaired redox homeostasis. (Bottom left) DNA-damage response (DDR): heavy metals, tobacco smoke, and industrial emissions interfere with various DNA repair mechanisms, promoting genomic instability and defective double-strand-break resolution. (Top right) Aryl hydrocarbon receptor (AhR) activation: aromatic hydrocarbons, including TCDD and related dioxins, bind AhR, inducing its nuclear translocation and transcriptional reprogramming that enhances angiogenesis, suppresses cytotoxic T-cell activity, and favors immune evasion. (Bottom right) Activation-induced cytidine deaminase (AID) dysregulation: exposure to certain herbicides and xenobiotics increases off-target AID activity, generating cytosine deamination events, chromosomal translocations, and aberrant class-switch recombination

Automatic matches of the figure's words to Homo sapiens gene names (unchecked): TW, ATM, BRCA1, BRCA2, AHR, RAD51, RAD50, PARP1
